enabled by trip12 Drer
Organism: Danio rerio
Type: Gene Ontology causal activity model

Activities:
1. activity of trip12 [mutant phenotype: PMID 40473626]
   is causally upstream of or within positive regulation of Wnt signaling pathway [mutant phenotype: PMID 40473626]

Gene products: trip12